Organism: Saccharomyces cerevisiae S288C
Source: Gene Ontology annotations (SGD)

Activated targets (2):
- ADA2 (S000002856), chromatin-binding transcription regulator ADA2: target of transcription coactivator activity, physical interaction, PMID 8943299
- GCN5 (S000003484), histone acetyltransferase GCN5: target of transcription coactivator activity, physical interaction, PMID 8943299

Regulon: ADR1 regulon
Regulator gene: S000002624, DNA-binding transcription factor ADR1
